Regulon: YjdR regulon
Organism: Streptococcus dysgalactiae subsp. equisimilis GGS_124
Source: RegPrecise 3
Regulator type: Transcription factor
Size: 3 genes in 1 operons
Method: comparative genomics reconstruction; positions are relative to the first gene's start codon
Biological process: Multidrug resistance
Regulator family: MarR
Regulator locus tag: SDEG_1978
Regulog: YjdR - Streptococcaceae

Regulated operons:
Operon yjdR-ydaG-ydbA
  Site: ATAGTTATCCAGAGAACTAA at -55 (score 6.4)
  yjdR (SDEG_1978): Predicted multidrug resistance transcriptional regulator, MarR family
  ydaG (SDEG_1977): Predicted ABC multidrug transporter, ATP-binding and permease protein
  ydbA (SDEG_1976): Predicted ABC multidrug transporter, ATP-binding and permease protein
